Ubiquinone
Bos taurus, Comparative Toxicogenomics Database, MeSH D014451

Interactions in context:
- Ubiquinone inhibits the reaction [oxophenylarsine binds to SLC25A3 protein] (PMID 18667415)
